Chchd2 (MGI:MGI:1261428)
GO-CAM causal activity model. Organism: Mus musculus.

Other statements:
- Chchd2 (located in mitochondrion (part of brain)) [PMID 14651853]
- Chchd2 (located in mitochondrion (part of heart)) [PMID 14651853]
- Chchd2 (located in mitochondrion (part of liver)) [PMID 14651853]
- Chchd2 (located in mitochondrion (part of metanephros)) [PMID 14651853]
- Chchd2 (located in mitochondrion) [PMID 18614015]